AT2G23540, GDSL esterase/lipase (Arabidopsis thaliana)
======================================================

Lipid-related gene in the LIPID MAPS Proteome Database (LMP010284). Gene ID 816886. UniProt O80470.

Synonyms: F26B6.19; F26B6_19
Alternate names: GDSL esterase/lipase
EC Number: 3.1.1.-
Similarity: Belongs to the 'GDSL' lipolytic enzyme family. {ECO:0000305}.
Subcellular Location: Secreted {ECO:0000305}.
BioCyc pathways: triacylglycerol degradation
GO function: hydrolase activity, acting on ester bonds (IEA)
GO process: lipid catabolic process (IEA)
GO component: extracellular region (IEA)
Domains: Lipase, GDSL